Relations of Homo sapiens KMT2E in Comparative Toxicogenomics Database, through Pathway Commons
Pathway Commons computed the links between genes from records about chemicals. Many just mean that two genes share a chemical or a treatment in the cited papers.

KMT2E has its state changed by ABCB1 [PMID 25728017, 28903495]; ALAD [PMID 16341691, 19515364, 20510440, 28903495, 30025905, 30081045]; ALDH2 [PMID 28212632, 28903495]; BACH1 [PMID 28903495, 36096218]; GCLM [PMID 25728017, 28903495]; GSTT1 [PMID 25728017, 28903495]; HECTD4 [PMID 28212632, 28903495]; MT2A [PMID 22005883, 28903495]; MYL2 [PMID 28212632, 28903495]; SLC11A2 [PMID 25483413, 28903495]; SLC4A7 [PMID 17687451, 28903495]; STIM1 [PMID 24953315, 28903495]; TRPC1 [PMID 24953315, 28903495]; VDR [PMID 19515364, 20692022, 23433214, 28903495].
KMT2E is affected by 17beta-estradiol [PMID 19167446, 20068009, 32030086, 32145629]; Enterolactone [PMID 19167446]; FR900359 [PMID 37730182]; all-trans-retinoic acid [PMID 33167477]; aristolochic acid A [PMID 33212167]; benzo[a]pyrene diol epoxide I [PMID 19150397]; bisphenol A [PMID 29275510, 29741722, 30816183, 32030086, 32145629, 33221593 and 3 more]; copper(II) sulfate [PMID 19549813]; coumestrol [PMID 19167446]; cypermethrin [PMID 36063984]; ethanol [PMID 35149083]; formaldehyde [PMID 20655997]; lead(0) [PMID 28903495]; leflunomide [PMID 28988120]; paracetamol [PMID 21420995, 33387578]; testosterone [PMID 33359661]; valproic acid [PMID 15901671, 23179753, 25979313, 28001369].
KMT2E is in a complex with ESR1.